Socs3: innate immunity interactions
Curated in InnateDB. Organism: Mus musculus.

- Stat5a physically associates with Socs3 promoter (physical association; Socs3 DNA). chromatin immunoprecipitation assay, T cell, spleen, PMID 18820682
- Stat5b physically associates with Socs3 promoter (physical association; Socs3 DNA). chromatin immunoprecipitation assay, T cell, spleen, PMID 18820682